SOD2 (Homo sapiens): relations recorded in Comparative Toxicogenomics Database (part 1 of 2)
This database curates links between chemicals and genes. Its gene-to-gene pairs are inferred by rule, often only because both genes are linked to the same chemical, so the cited papers may not show a direct effect.

SOD2 catalyses a step that follows the step catalysed by ABCB1 [PMID 15964507, 16619034, 17895890, 18930813, 19265433, 20372086 and 2 more]; ABCC10 [PMID 19841739, 32201199]; ADA [PMID 10947063, 15964507, 16619034, 17895890, 18930813, 19265433 and 2 more]; AGT [PMID 15964507, 16619034, 17895890, 18930813, 19265433, 21355852 and 1 more]; AKR1C3 [PMID 15964507, 16619034, 17895890, 18930813, 19265433, 19442656 and 4 more]; AKR7A2 [PMID 15964507, 16619034, 17895890, 18930813, 19265433, 21355852 and 3 more]; ALB [PMID 11961005, 15964507, 16619034, 17895890, 18930813, 19265433 and 4 more]; ALOX5 [PMID 10698703, 22429591]; AOC3 [PMID 16081681, 22429591]; APP [PMID 12192006, 15964507, 16619034, 17895890, 18930813, 19265433 and 5 more]; ARF6 [PMID 10931844, 15964507, 16619034, 17895890, 18930813, 19265433 and 2 more]; ATP7A [PMID 22429591, 29058724]; BIN1 [PMID 15964507, 16619034, 17895890, 18930813, 19265433, 20372086 and 2 more]; C5 [PMID 10947063, 15964507, 16619034, 17895890, 18930813, 19265433 and 2 more]; CAT [PMID 7491977, 9825118, 11297530, 11641398, 18930813, 19231354 and 7 more]; CFTR [PMID 15964507, 16619034, 17895890, 18930813, 19265433, 20372086 and 2 more]; CSF2 [PMID 22429591, 37871686]; CYBA [PMID 10720412, 14871555, 15964507, 16619034, 17895890, 18930813 and 4 more]; CYBB [PMID 15964507, 16619034, 17895890, 18930813, 19265433, 21355852 and 1 more]; CYP1A1 [PMID 22429591, 25061110]; CYP1A2 [PMID 22429591, 25061110]; CYP2C9 [PMID 22429591, 25061110]; CYP2D6 [PMID 22429591, 25061110]; CYP2E1 [PMID 22429591, 25061110]; CYP3A4 [PMID 22429591, 25061110].
SOD2 catalyses a step that follows the step catalysed by CYP4A11 [PMID 22429591, 25061110]; DCXR [PMID 15964507, 16619034, 17895890, 18930813, 19265433, 21355852 and 3 more]; EP300 [PMID 15964507, 16619034, 17895890, 18930813, 19265433, 21355852 and 2 more]; ERCC6 [PMID 15964507, 16619034, 17895890, 18930813, 19265433, 21355852 and 2 more]; ESR1 [PMID 15964507, 16619034, 17895890, 18354059, 18930813, 19265433 and 3 more]; FMR1 [PMID 15964507, 16619034, 17895890, 18930813, 19265433, 21355852 and 2 more]; GPX1 [PMID 8824885, 22429591]; HMOX1 [PMID 15821039, 15964507, 16619034, 16959961, 17895890, 18178725 and 4 more]; HRAS [PMID 11313892, 15964507, 16619034, 17895890, 18930813, 19265433 and 2 more]; HTN3 [PMID 18975018, 22429591]; IAPP [PMID 22429591, 23793354]; IFNG [PMID 22429591, 24518246]; IGF1 [PMID 15964507, 16619034, 17895890, 18930813, 19265433, 21355852 and 3 more]; IL13 [PMID 22429591, 24518246]; IL1B [PMID 10802230, 15964507, 16354686, 16619034, 17895890, 18930813 and 5 more]; IL5 [PMID 15964507, 16619034, 17895890, 18930813, 19265433, 21355852 and 1 more]; INS [PMID 22031853, 22429591]; KAT2A [PMID 15964507, 16619034, 17895890, 18930813, 19265433, 21355852 and 2 more]; KAT2B [PMID 15964507, 16619034, 17895890, 18930813, 19265433, 21355852 and 2 more]; LEP [PMID 11342529, 15964507, 16619034, 17895890, 18930813, 19265433 and 2 more]; MPO [PMID 15964507, 16619034, 17895890, 18930813, 19265433, 21355852 and 2 more]; NOS3 [PMID 12489993, 12692005, 15964507, 16619034, 16716906, 17895890 and 6 more]; NOX4 [PMID 15964507, 16619034, 17895890, 18930813, 19265433, 21355852 and 2 more]; NQO1 [PMID 9343371, 15044633, 22429591]; PDHA1 [PMID 15964507, 16619034, 17895890, 18930813, 19265433, 21355852 and 2 more].
SOD2 catalyses a step that follows the step catalysed by PKM [PMID 14673156, 15964507, 16619034, 17895890, 18930813, 19265433 and 2 more]; POR [PMID 15964507, 16619034, 17895890, 18930813, 19265433, 20561902 and 7 more]; PRDX1 [PMID 22429591]; PRKCA [PMID 10651808, 15964507, 16619034, 17895890, 18930813, 19265433 and 2 more]; PRKCB [PMID 10651808, 15964507, 16619034, 17895890, 18930813, 19265433 and 2 more]; PRKCD [PMID 22429591, 25523949]; PRNP [PMID 17112476, 22429591]; RPS6KB1 [PMID 15964507, 16619034, 17895890, 18930813, 19265433, 21355852 and 1 more]; SELENOH [PMID 15964507, 16619034, 17389926, 17895890, 18930813, 19265433 and 2 more]; SIRT6 [PMID 22429591, 36356655]; SLC25A14 [PMID 15964507, 16619034, 17895890, 18930813, 19265433, 20600837 and 2 more]; SLC45A4 [PMID 22429591, 29058724]; SNCA [PMID 22429591]; SOD1 [PMID 8824885, 11756504, 12489993, 15364863, 15829915, 15964507 and 11 more]; TNF [PMID 7534305, 9374527, 10802230, 11121130, 12723939, 15964507 and 10 more]; UCP2 [PMID 15964507, 16619034, 17895890, 18930813, 19265433, 21355852 and 2 more]; VEGFA [PMID 22429591, 31162603]; XDH [PMID 10334867, 15964507, 16619034, 17895890, 18930813, 19265433 and 3 more].
SOD2 catalyses a step that precedes the step catalysed by ABCC1 [PMID 15130278, 17272743, 19053318]; ABCC4 [PMID 14514642, 22155354, 27659809]; AGT [PMID 11929863, 17666345, 20110409, 23964924]; APP [PMID 14514642, 28721267]; CGA [PMID 14514642, 21251947, 25016925]; CYP4A11 [PMID 14514642, 23747687]; EGFR [PMID 14514642, 16213893]; F2 [PMID 14514642, 26385185]; GPX1 [PMID 1668270, 2071038, 5549561, 7021796, 8204670, 8428933 and 23 more]; GPX2 [PMID 8428933, 10334867, 10464329, 11297530, 12538496, 16162655 and 6 more]; GSTA1 [PMID 8886613, 9084911, 15130278, 15946636]; GSTA2 [PMID 9084911, 9877184, 15130278, 15946636]; GSTA4 [PMID 14727915, 15130278]; GSTM1 [PMID 6095330, 7826396, 8886613, 9084911, 9545290, 10973735 and 1 more]; GSTM2 [PMID 8924604, 10858281, 15130278]; GSTM3 [PMID 9545290, 15130278]; GSTP1 [PMID 7826396, 8886613, 9877184, 10464329, 11297530, 12538496 and 9 more]; GSTT1 [PMID 14727918, 15130278]; GSTZ1 [PMID 1846734, 10464329, 11297530, 12538496, 15130278, 16162655 and 6 more]; HIF1A [PMID 19917352, 22349312]; IFNG [PMID 11929863, 20110409, 23964924, 28242320, 34352350]; IL1B [PMID 11882577, 11929863, 12031898, 12361705, 12681956, 14514642 and 21 more]; IL4 [PMID 14514642, 19767084, 23688403]; INS [PMID 11929863, 20110409, 20960276, 23964924, 26364587]; KCNH2 [PMID 19917352, 34058295].
SOD2 catalyses a step that precedes the step catalysed by MPO [PMID 10464329, 11297530, 11929863, 12538496, 15130278, 16162655 and 9 more]; NOS3 [PMID 11929863, 20110409, 20562903, 23964924]; PLA2G4A [PMID 14514642, 20850495]; PTGS2 [PMID 14514642, 18187276, 20850495, 21913898]; SLC9A7 [PMID 11279194, 19917352]; SOD1 [PMID 10464329, 11297530, 12538496, 16162655, 16910777, 18930813 and 5 more]; TNF [PMID 11929863, 14514642, 16784723, 17192516, 18549505, 20110409 and 3 more].
SOD2 changes the state of ABCC1 [PMID 15130278, 15579473, 15628876]; AHR [PMID 18180859, 29724254, 30477822, 32376357]; AKR1B1 [PMID 11306073, 15130278]; AKT1 [PMID 10464329, 11297530, 12538496, 16162655, 16910777, 18930813 and 6 more]; ALB [PMID 10464329, 11297530, 11934277, 12538496, 15130278, 16162655 and 11 more]; AMY1A [PMID 10464329, 11297530, 12538496, 16162655, 16910777, 18930813 and 5 more]; APP [PMID 10464329, 11297530, 12538496, 15993987, 16162655, 16910777 and 8 more]; AR [PMID 12970580, 15130278, 24555532, 28478275, 30477822]; AREG [PMID 22820758, 23159501, 23548138, 30477822]; AS3MT [PMID 10464329, 11297530, 12538496, 15130278, 16162655, 16910777 and 8 more]; ATF1 [PMID 12164941, 14514642]; ATF3 [PMID 14514642, 30409902]; ATF4 [PMID 15130278, 24515801]; ATF6 [PMID 19675143, 20554909, 30477822]; ATM [PMID 10464329, 11297530, 12538496, 16162655, 16910777, 18930813 and 5 more]; ATP5PF [PMID 11929863, 12031898, 12361705, 14514642, 15683720, 15855331 and 15 more]; ATP7A [PMID 10464329, 11297530, 12538496, 16162655, 16910777, 18930813 and 5 more]; ATP7B [PMID 10464329, 11297530, 12538496, 16162655, 16910777, 18930813 and 5 more]; B2M [PMID 17254602, 19917352]; BAK1 [PMID 28189646, 30477822]; BAX [PMID 14514642]; BCL2 [PMID 11929863, 12031898, 12361705, 14514642, 15683720, 15855331 and 15 more]; BCL2L1 [PMID 28189646, 30477822]; BECN1 [PMID 10464329, 11297530, 12538496, 16162655, 16910777, 18930813 and 5 more]; BID [PMID 10464329, 11297530, 11929863, 12031898, 12361705, 12538496 and 37 more].
SOD2 changes the state of BRD4 [PMID 10464329, 11297530, 12538496, 16162655, 16910777, 18930813 and 5 more]; CASP1 [PMID 19917352, 26901245, 28814068, 30477822, 30878009, 31313453 and 4 more]; CASP2 [PMID 18852132]; CASP3 [PMID 9989825, 10222263, 10464329, 10936186, 11297530, 11929863 and 95 more]; CASP7 [PMID 10222263, 10464329, 11297530, 11929863, 12538496, 15130278 and 11 more]; CASP8 [PMID 15130278, 17121904, 21156818, 24515801]; CASP9 [PMID 10464329, 11297530, 12538496, 12626342, 14514642, 15876423 and 22 more]; CAV1 [PMID 10464329, 11297530, 12538496, 16162655, 16910777, 18930813 and 6 more]; CAVIN1 [PMID 10464329, 11297530, 12538496, 16162655, 16910777, 18930813 and 5 more]; CCL2 [PMID 10359894, 10464329, 10919993, 11283936, 11297530, 12489993 and 30 more]; CCL21 [PMID 10464329, 11297530, 12538496, 16162655, 16910777, 18930813 and 5 more]; CCL25 [PMID 10464329, 11297530, 12538496, 16162655, 16910777, 18930813 and 5 more]; CCL26 [PMID 10464329, 11297530, 12538496, 16162655, 16910777, 18930813 and 5 more]; CCL3 [PMID 14514642, 21913898]; CCL4 [PMID 14514642, 21913898]; CCL5 [PMID 10359894, 10464329, 10919993, 11297530, 11929863, 12538496 and 14 more]; CCND1 [PMID 10403840, 19917352]; CD59 [PMID 10464329, 11297530, 12361925, 12538496, 16162655, 16910777 and 6 more]; CDH1 [PMID 10464329, 11297530, 12538496, 16162655, 16910777, 18791180 and 5 more]; CDH5 [PMID 10464329, 11297530, 12538496, 16162655, 16910777, 18930813 and 5 more]; CDK4 [PMID 10403840, 19917352]; CDKN1A [PMID 10464329, 11297530, 12538496, 16162655, 16910777, 18930813 and 5 more]; CDKN2A [PMID 30477822, 31551408]; CEBPB [PMID 9378980, 10464329, 11297530, 12538496, 16162655, 16910777 and 5 more]; CLU [PMID 10464329, 11297530, 12538496, 16162655, 16910777, 18930813 and 5 more].
SOD2 changes the state of CP [PMID 17242517, 19917352]; CREB1 [PMID 12164941, 14514642]; CRP [PMID 19675143, 30477822]; CSF2 [PMID 10051702, 10645887, 11694458, 17618502, 19460412, 20801209 and 6 more]; CSF3 [PMID 20026096, 30477822]; CTNNB1 [PMID 10464329, 11297530, 12538496, 16162655, 16910777, 18930813 and 5 more]; CXCL1 [PMID 10464329, 11297530, 12538496, 16162655, 16910777, 18930813 and 11 more]; CXCL10 [PMID 11929863, 13678430, 14514642, 20110409, 21913898, 23964924]; CXCL5 [PMID 10464329, 11297530, 12538496, 16162655, 16910777, 18930813 and 5 more]; CXCL6 [PMID 10464329, 11297530, 12538496, 16162655, 16910777, 18930813 and 5 more]; CXCL8 [PMID 8969274, 10051702, 10359894, 10464329, 10919993, 11297530 and 54 more]; CYCS [PMID 10222263, 10356289, 10358093, 10464329, 11297530, 11929863 and 12 more]; CYP19A1 [PMID 14514642, 19001523, 20351196, 30409902]; CYP1A1 [PMID 18180859, 29724254, 30477822, 32376357]; CYP3A4 [PMID 15130278, 18206979]; DDIT3 [PMID 14514642, 17709599]; DKK4 [PMID 10464329, 11297530, 12538496, 16162655, 16910777, 18930813 and 5 more]; DNMT1 [PMID 30477822, 31551408]; DNMT3B [PMID 30477822, 31551408]; EDN1 [PMID 10464329, 11297530, 12538496, 14623829, 16162655, 16910777 and 6 more]; EGLN1 [PMID 16649251, 18760346]; EIF4E [PMID 9545260, 10464329, 11297530, 12538496, 16162655, 16910777 and 5 more]; EIF4EBP1 [PMID 9545260, 10464329, 11297530, 12538496, 16162655, 16910777 and 5 more]; EP300 [PMID 14514642, 17395887, 30409902, 30477822]; EREG [PMID 29703138, 30477822].
SOD2 changes the state of ESR1 [PMID 15253042, 30477822]; ESRRA [PMID 14514642, 20351196]; EZH2 [PMID 30477822, 31551408]; FEN1 [PMID 18760346, 20622253]; FGF2 [PMID 8849686, 10464329, 11297530, 12538496, 16162655, 16910777 and 7 more]; FGFR1 [PMID 8849686, 10464329, 11297530, 12538496, 16162655, 16910777 and 5 more]; FN1 [PMID 10464329, 11297530, 12538496, 15086456, 16162655, 16910777 and 5 more]; FTH1 [PMID 17070541, 18760346]; FTL [PMID 12644586, 18760346]; FTMT [PMID 12644586, 18760346]; FXN [PMID 16911956, 18760346]; GAPDH [PMID 15130278, 21827172]; GSK3B [PMID 22884995]; GSTA1 [PMID 12147362, 15130278]; GSTA3 [PMID 15130278, 15454730, 15595823]; GSTM1 [PMID 15130278, 22085405]; GSTZ1 [PMID 9396740, 11327815, 12852784, 15130278, 15173170]; GUCY1A1 [PMID 11929863, 20110409, 23964924]; GUCY1B1 [PMID 11929863, 20110409, 23964924]; HBA1 [PMID 18760346]; HBA2 [PMID 18760346]; HDAC8 [PMID 16681389, 18760346]; HIF1A [PMID 14514642, 30409902]; HMGB1 [PMID 10464329, 11297530, 12538496, 16162655, 16910777, 17513788 and 5 more]; HMOX1 [PMID 10464329, 11297530, 12538496, 16162655, 16910777, 18930813 and 5 more].
SOD2 changes the state of HPGD [PMID 14514642, 25526675]; HPRT1 [PMID 7508562, 10464329, 11297530, 11929863, 12538496, 16162655 and 11 more]; HRAS [PMID 9345283, 15130278]; HSP90AA1 [PMID 21156818, 22895790]; HSP90AB1 [PMID 21156818, 22895790]; HSPA1A [PMID 10464329, 11297530, 12538496, 16162655, 16910777, 17513788 and 7 more]; ICAM1 [PMID 10464329, 11297530, 12538496, 16162655, 16910777, 18930813 and 5 more]; IDO1 [PMID 11929863, 16834326, 20110409, 23964924]; IFNG [PMID 11929863, 13678430, 15130278, 15799959, 17079650, 18214930 and 8 more]; IKBKG [PMID 10464329, 11297530, 12538496, 16162655, 16910777, 18930813 and 5 more]; IL10 [PMID 11929863, 13678430, 15130278, 17618502, 18214930, 20110409 and 5 more]; IL12A [PMID 11369638, 14514642]; IL12B [PMID 11369638, 14514642]; IL13 [PMID 14514642, 15130278, 15788148, 17079650, 18214930, 30477822 and 2 more]; IL17A [PMID 30477822, 31086988, 35670047]; IL18 [PMID 10464329, 11297530, 12538496, 16162655, 16910777, 17630318 and 7 more]; IL1A [PMID 21818627, 23962744, 28341207, 29103985, 30477822]; IL1B [PMID 10464329, 11297530, 12538496, 15744755, 16162655, 16910777 and 31 more]; IL1R1 [PMID 10464329, 11297530, 12538496, 16162655, 16354686, 16910777 and 5 more]; IL2 [PMID 11929863, 12031898, 12361705, 14514642, 15683720, 15855331 and 14 more]; IL22 [PMID 10464329, 11297530, 12538496, 16162655, 16910777, 18930813 and 5 more]; IL24 [PMID 29703138, 30477822]; IL4 [PMID 14514642, 15130278, 15788148, 18214930, 19159656, 23618096 and 1 more]; IL5 [PMID 11929863, 13678430, 14514642, 15788148, 20110409, 23964924 and 3 more]; IL6 [PMID 9378980, 10022265, 10464329, 11216681, 11297530, 12538496 and 66 more].
SOD2 changes the state of IL6ST [PMID 10464329, 11297530, 12538496, 16162655, 16910777, 18930813 and 5 more]; IL7 [PMID 20026096, 30477822]; JAK1; JAK2; KCNH2 [PMID 19139152, 19917352, 24200993]; KDM2A [PMID 30477822, 31551408]; KEAP1 [PMID 10464329, 11297530, 12538496, 16162655, 16910777, 18930813 and 5 more]; LHB [PMID 10464329, 11297530, 12538496, 16162655, 16910777, 18930813 and 5 more]; LMNB1 [PMID 19100713]; LYZ [PMID 30477822, 31301536]; MAP2K7 [PMID 10464329, 11297530, 12538496, 16162655, 16910777, 18930813 and 5 more]; MAP3K5 [PMID 10464329, 11297530, 12538496, 16162655, 16910777, 18930813 and 5 more]; MAPK1 [PMID 18594523, 24019090]; MAPK3 [PMID 18594523, 24019090]; MDM2 [PMID 10464329, 11297530, 12538496, 16162655, 16910777, 18930813 and 5 more]; MIF [PMID 10464329, 11297530, 12538496, 16162655, 16910777, 18930813 and 5 more]; MMP1 [PMID 19337515, 29731195, 30477822]; MMP2 [PMID 10464329, 11297530, 11929863, 12031898, 12361705, 12538496 and 33 more]; MMP9 [PMID 10464329, 11297530, 12538496, 14514642, 15130278, 15147517 and 13 more]; MT1A [PMID 10548558, 11929863, 20110409, 23964924]; MTOR [PMID 10464329, 11297530, 12538496, 16162655, 16910777, 18930813 and 5 more]; MUC5AC [PMID 29787794, 30477822]; MYD88 [PMID 10464329, 11297530, 12538496, 16162655, 16354686, 16910777 and 5 more]; NEIL1 [PMID 18760346, 20622253]; NEIL2 [PMID 18760346, 20622253].
SOD2 changes the state of NFE2L2 [PMID 10464329, 11297530, 12538496, 16162655, 16910777, 18930813 and 6 more]; NFKB1 [PMID 9378980, 9973483, 10022265, 10464329, 11297530, 11961005 and 12 more]; NFKBIA [PMID 10464329, 11297530, 12538496, 16162655, 16910777, 18930813 and 5 more]; NOS3 [PMID 10464329, 11297530, 12538496, 16162655, 16910777, 18930813 and 5 more]; NOTCH1 [PMID 10464329, 11297530, 12538496, 16162655, 16910777, 18930813 and 7 more]; NR2F2 [PMID 14514642, 19001523]; NR5A1 [PMID 14514642, 19001523]; PARP1 [PMID 10464329, 10811113, 11297530, 11929863, 12031898, 12361705 and 60 more]; PDGFB [PMID 28189646, 30477822]; PIK3C3 [PMID 10464329, 11297530, 12538496, 16162655, 16910777, 18930813 and 5 more]; POLB [PMID 18760346, 20622253]; PRNP [PMID 11929863, 12031898, 12361705, 14514642, 15683720, 15855331 and 15 more]; PTGDR [PMID 9579725, 14514642, 27636113]; PTGER1 [PMID 14514642, 20335389]; PTGER2 [PMID 14514642, 27636113, 30102254]; PTGER3 [PMID 14514642, 17242161, 30102254]; PTGS2 [PMID 12164941, 14514642, 17395887, 30477822]; PTK2 [PMID 9388267, 9706149, 9755104, 10464329, 10811113, 10828028 and 115 more]; RELA [PMID 9378980, 9973483, 10022265, 10464329, 11297530, 11961005 and 14 more]; SELE [PMID 10464329, 11297530, 12538496, 16162655, 16910777, 18930813 and 5 more]; SERPINE1 [PMID 11283936, 11297530, 11681624, 12489993, 12600921, 16179351 and 6 more]; SIRT1 [PMID 10464329, 11297530, 12538496, 14514642, 15130278, 16162655 and 8 more]; SLC40A1 [PMID 18760346, 20655381]; SOD1 [PMID 10464329, 11297530, 12538496, 15096637, 15130278, 15620721 and 8 more]; SP1 [PMID 10464329, 11050244, 11297530, 12538496, 16162655, 16910777 and 6 more].
SOD2 changes the state of SPP1 [PMID 10464329, 11297530, 12538496, 16162655, 16910777, 18930813 and 5 more]; SREBF2 [PMID 10464329, 11297530, 12538496, 16162655, 16910777, 18032389 and 5 more]; SST [PMID 16601281, 19917352]; STAR [PMID 14514642, 19001523]; STAT3; TET1 [PMID 30477822, 31551408]; TF [PMID 2039817, 8782865, 11193083, 15214510, 16564538, 16631400 and 8 more]; TGFA [PMID 22820758, 24555532, 30477822]; TGFB1 [PMID 11216681, 11283936, 11297530, 12489993, 12600921, 15744755 and 9 more]; TIMP1 [PMID 29716632, 30477822, 31743964]; TK1 [PMID 11929863, 20110409, 22303861, 23964924, 28454271]; TNF [PMID 7539275, 8886760, 10464329, 10919993, 11297530, 11726202 and 54 more]; TNFRSF1A [PMID 10464329, 11297530, 12538496, 15550384, 16162655, 16910777 and 6 more]; TNFSF13B [PMID 10464329, 11297530, 12538496, 16162655, 16910777, 18930813 and 5 more]; TP53 [PMID 10464329, 11297530, 11929863, 12031898, 12361705, 12538496 and 31 more]; TRAF6 [PMID 10464329, 11297530, 12538496, 16162655, 16354686, 16910777 and 5 more]; TSLP [PMID 18049884, 30477822, 31743964]; VCAM1 [PMID 10464329, 11297530, 12538496, 16162655, 16910777, 18930813 and 5 more]; VDAC1 [PMID 10464329, 11297530, 12538496, 16162655, 16910777, 18930813 and 6 more]; VDAC2 [PMID 10464329, 11297530, 12538496, 16162655, 16910777, 18930813 and 5 more]; VEGFA [PMID 10464329, 11297530, 12538496, 14514642, 16162655, 16910777 and 11 more]; WT1 [PMID 14514642, 19001523]; XBP1 [PMID 10464329, 11297530, 12538496, 16162655, 16910777, 18930813 and 5 more].
SOD2 controls consumption of chelidonine [PMID 15130278]; diaziquone [PMID 11297530, 16162655, 18930813, 21749277, 22580338, 24024155]; diquat [PMID 11283936, 11297530, 12489993, 12600921, 16162655, 16179351 and 10 more]; ethanol [PMID 11929863, 12031898, 12361705, 15130278, 15683720, 15855331 and 13 more]; menadione [PMID 10464329, 12538496, 16910777, 22580338, 28495429]; paraquat [PMID 11283936, 11297530, 12489993, 12600921, 16162655, 16179351 and 10 more]; superoxide [PMID 1668270, 2071038, 7021796, 8663465, 9369223, 9376114 and 12 more].
SOD2 controls expression of ACHE [PMID 31175926]; ACKR3; AGER [PMID 19833897]; AKR1C3; AMACR; BAX [PMID 25330300, 31175926]; BCL2 [PMID 25330300, 31175926]; BECN1 [PMID 18032788]; CASP3 [PMID 25330300, 31175926]; CASP8 [PMID 25330300, 31175926]; CAT [PMID 25330300, 28495429, 31175926]; CDH1 [PMID 23412769]; CXCR1 [PMID 21045076]; CXCR4; DNMT1 [PMID 31175926]; ESR1; ESR2; FASLG [PMID 22429591]; FKBP5; FOS [PMID 10464329]; GLO1 [PMID 19833897]; GPX1 [PMID 25330300, 28495429, 31175926]; HDAC2 [PMID 24973648]; HMGB1 [PMID 19833897]; HMOX1 [PMID 23412769].
SOD2 controls expression of HSD11B2; HSD17B8; ICAM1; IL1A [PMID 8702551, 21045076]; IL1R1 [PMID 21045076]; IL1R2 [PMID 21045076]; IL2 [PMID 22429591]; JUN [PMID 10464329]; KLK3; MMP1 [PMID 10464329]; PGR; PTEN; RXRA; S100A12 [PMID 19833897]; S100A8 [PMID 19833897]; SERPINE1 [PMID 11050244]; SOD1 [PMID 28495429, 31175926]; TGFB1 [PMID 11050244]; TMPRSS2; TXN2; VEGFA; VIM [PMID 23412769].
SOD2 controls production of FREE Fe [PMID 18760346]; Iron [PMID 18760346]; NADP [PMID 14523042]; creatinine [PMID 19917352]; glutathione [PMID 15130278]; glutathione disulfide [PMID 15130278]; hydrogen peroxide [PMID 1668270, 2071038, 7021796, 8663465, 9369223, 9376114 and 15 more]; nitric oxide [PMID 11929863, 20110409, 23964924]; potassium atom [PMID 19917352]; prostaglandin E2 [PMID 14514642]; reactive oxygen species [PMID 11929863, 12031898, 12361705, 14514642, 15683720, 15855331 and 14 more]; sodium atom [PMID 19917352]; superoxide [PMID 11283936, 11297530, 12489993, 12600921, 16179351, 16910777 and 5 more]; tanespimycin [PMID 21156818]; urea [PMID 19917352].
SOD2 has its expression controlled by ADM2 [PMID 34434487]; APP; BDNF; CDKN1A; CFTR [PMID 33206642]; CXCL12; CYBA [PMID 21705328]; CYP3A4 [PMID 26958860]; DDB2 [PMID 24964743]; DUSP1 [PMID 24267255]; EGF [PMID 32092105, 35385781]; EGFR [PMID 19133285]; EPAS1 [PMID 23958427]; ESR2 [PMID 19059307]; FBP1 [PMID 28624442]; FGF2 [PMID 37664457]; FOXO1 [PMID 12239572, 15220471, 16038020, 16709600, 19648934, 21536589 and 3 more]; FOXO3 [PMID 12239572, 16038020, 19648934, 21536589, 21705328, 24040102 and 5 more]; GHRL; HDAC5 [PMID 26443543]; HMOX1; IFNG [PMID 21878375]; IL1A [PMID 7476933, 8317554]; IL1B [PMID 8317554, 21878375]; IL6.
SOD2 has its expression controlled by MAPK7 [PMID 26443543]; MIR29A [PMID 36174668]; MT2A [PMID 16636651]; NCF2 [PMID 21705328]; NFE2L2 [PMID 26577515, 26686574, 36058301]; NFKB1 [PMID 18280257, 23114885]; NOXO1 [PMID 21705328]; PPARGC1A [PMID 26781513]; PRKAA1 [PMID 16380484, 25575725]; PRKAA2 [PMID 25575725]; PRKCA [PMID 21705328]; PRKCB [PMID 21705328]; PRKCE [PMID 21705328]; PRKN [PMID 24582596]; RAC1 [PMID 21705328]; RELA [PMID 18280257, 23114885]; RNASEL [PMID 24651439]; SIRT1 [PMID 15220471, 24557422, 25472572, 31077331]; SIRT3 [PMID 23494737, 26422756, 27722009]; SP1 [PMID 18852136, 22009531]; TGFB1 [PMID 30165855]; TNF [PMID 7476933, 8317554, 8817062, 9038369, 10769695, 21878375 and 1 more]; TP53 [PMID 15059885, 21042727]; TRAP1 [PMID 16927372]; TRPM8 [PMID 32950532].
SOD2 has its expression controlled by VEGFA; WNT5A [PMID 20685861].
SOD2 has its state changed by ABCC1 [PMID 25575725, 27297967]; ABCC11 [PMID 20718756, 25575725]; ABCC2 [PMID 15864128, 25575725]; ABCC4 [PMID 21483698, 25575725]; ABCG2 [PMID 17032904, 18829547, 19232821, 21971989, 25575725]; AGL [PMID 17309078, 24700805, 24802182]; AHR [PMID 8738555, 17309078, 24802182]; ALDH2 [PMID 19374891, 25263579]; APP [PMID 17964426, 19374891]; AQP7 [PMID 11972053, 32406909]; AQP9 [PMID 11972053, 19341753, 32406909]; ARID5B [PMID 24712521, 25575725]; AS3MT [PMID 28537708, 32406909]; BGN [PMID 19374891, 35234341]; CAT [PMID 17309078]; CP [PMID 12572680, 19374891]; CTSL [PMID 23968587, 32406909]; CYP1B1 [PMID 9168260, 22009531]; DEK [PMID 17309078, 24802182, 28558019]; ESR1 [PMID 17309078, 24802182, 31520823]; FAM66C [PMID 17309078, 24802182, 34418280]; FGF21 [PMID 15902306, 17309078, 24802182]; G3BP1 [PMID 17309078, 24802182, 35945655]; GSTO1 [PMID 16930657, 32406909]; HNF1B [PMID 17309078, 24802182, 32623698].
SOD2 has its state changed by IGF1 [PMID 17309078, 24802182, 29330302]; INS [PMID 3511099, 7956951, 8725009, 8895337, 9589670, 11162573 and 21 more]; KCND2 [PMID 17309078, 24802182, 34418280]; LPL [PMID 17309078, 20628023, 24802182]; MAPK11 [PMID 23243068, 25578653, 27930699]; MIR23B [PMID 17309078, 24802182, 34418280]; MTHFR [PMID 24241962, 25575725]; NAT2 [PMID 17309078, 24802182]; NPPB [PMID 16333235, 20339970, 23114885]; NR0B2 [PMID 17309078, 22062806, 24802182]; NR1I2 [PMID 17309078, 24204015, 24802182, 26616219]; NUPR1 [PMID 16822955, 17309078, 24802182]; OGA; OTUB1 [PMID 19374891, 35234341]; PKM [PMID 17309078, 22574221, 24802182]; PNP [PMID 12928150, 19248796, 32406909]; PON2 [PMID 16185677, 17309078, 24802182]; PPARA [PMID 17309078, 20404010, 24802182]; PPARG [PMID 17309078, 24802182, 32623698]; RBP4 [PMID 17309078, 24802182, 31228551]; RETN [PMID 14671216, 17309078, 24802182]; RNASEL [PMID 17309078, 24651439, 24802182]; SGK2 [PMID 17309078, 24204015, 24802182]; SIRT3 [PMID 16788062, 17923681, 18680753, 21172655, 27722009]; SLC19A1 [PMID 25078587, 25575725].
SOD2 has its state changed by SLC22A6 [PMID 16098483, 25575725, 27377006, 28890383]; SLC22A7 [PMID 12065749, 15901346, 25575725]; SLC22A8 [PMID 16098483, 25575725, 27377006, 28890383, 35019195]; SLC2A1 [PMID 17309078, 21265952, 23615963, 24802182]; SLC46A1 [PMID 21879757, 25575725]; SLC5A1 [PMID 17309078, 23927891, 24802182]; SLC7A11 [PMID 19374891, 35234341]; SLCO1A2 [PMID 16702441, 25575725]; SLCO1B1 [PMID 16479312, 24712521, 25575725, 32406909]; TNF [PMID 7956951, 17309078, 20943792, 24802182]; VDR [PMID 23114885, 27450565]; YWHAZ [PMID 17309078, 24802182, 35945655].